iCstr1054FB23 (BioModels MODEL2304270001): Pantothenate and CoA biosynthesis
Organism: Corynebacterium striatum
18 reactions and 15 genes.

1. Acetolactate synthase, EC 2.2.1.6
   H+ + 2 Pyruvate -> (S)-2-Acetolactate + CO2  (default)
   Genes: I6I11_12895 or (I6I11_01720 and I6I11_01725)

2. Ketol-acid reductoisomerase (2,3-dihydroxy-3-methylbutanoate), EC 1.1.1.383, 1.1.1.86
   (R)-2,3-Dihydroxy-3-methylbutanoate + Nicotinamide adenine dinucleotide phosphate <-> (S)-2-Acetolactate + H+ + Nicotinamide adenine dinucleotide phosphate - reduced  (default)
   Genes: I6I11_01730

3. Dihydroxy-acid dehydratase (2,3-dihydroxy-3-methylbutanoate), EC 4.2.1.9
   (R)-2,3-Dihydroxy-3-methylbutanoate -> 3-Methyl-2-oxobutanoate + H2O  (default)
   Genes: I6I11_01710

4. 3-methyl-2-oxobutanoate hydroxymethyltransferase, EC 2.1.2.11
   3-Methyl-2-oxobutanoate + H2O + 5,10-Methylenetetrahydrofolate -> 2-Dehydropantoate + 5,6,7,8-Tetrahydrofolate  (default)
   Genes: I6I11_05855

5. 2-dehydropantoate 2-reductase, EC 1.1.1.169
   2-Dehydropantoate + H+ + Nicotinamide adenine dinucleotide phosphate - reduced -> Nicotinamide adenine dinucleotide phosphate + (R)-Pantoate  (default)
   Genes: I6I11_06975

6. Pantothenate synthase, EC 6.3.2.1
   Beta-Alanine + ATP + (R)-Pantoate -> AMP + H+ + (R)-Pantothenate + Diphosphate  (default)
   Genes: I6I11_06980 or I6I11_05860

7. Pantothenate kinase, EC 2.7.1.33
   ATP + (R)-Pantothenate -> D-4'-Phosphopantothenate + ADP + H+  (default)
   Genes: I6I11_00660

8. 4'-Phosphopantothenate:L-cysteine ligase, EC 6.3.2.5
   D-4'-Phosphopantothenate + ATP + L-Cysteine -> N-((R)-4-Phosphopantothenoyl)-L-cysteine + AMP + H+ + Diphosphate  (default)
   Genes: I6I11_02110

9. Phosphopantothenoylcysteine decarboxylase, EC 4.1.1.36
   N-((R)-4-Phosphopantothenoyl)-L-cysteine + H+ -> CO2 + Pantetheine 4'-phosphate  (default)
   Genes: I6I11_02110

10. Pantetheine-phosphate adenylyltransferase, EC 2.7.7.3
   ATP + H+ + Pantetheine 4'-phosphate -> Dephospho-CoA + Diphosphate  (default)
   Genes: I6I11_02030

11. Dephospho-CoA kinase, EC 2.7.1.24
   ATP + Dephospho-CoA -> ADP + Coenzyme A + H+  (default)
   Genes: I6I11_02945

12. ATP:pantetheine 4-phosphotransferase, EC 2.7.1.33, 2.7.1.34
   ATP + Pantetheine <-> ADP + H+ + Pantetheine 4'-phosphate  (default)
   Genes: I6I11_00660

13. ATP:pantothenoyl-L-cysteine 4-phosphotransferase, EC 2.7.1.33
   ATP + N-Pantothenoylcysteine <-> N-((R)-4-Phosphopantothenoyl)-L-cysteine + ADP + H+  (default)
   Genes: I6I11_00660

14. Valine transaminase, EC 2.6.1.42, 2.6.1.6
   2-Oxoglutarate + L-Valine <-> 3-Methyl-2-oxobutanoate + L-Glutamate  (default)
   Genes: I6I11_04855

15. Dihydropyrimidinase (5,6-dihydrouracil), EC 3.5.2.2
   5,6-dihydrouracil + H2O -> N-Carbamoyl-beta-alanine + H+  (default)

16. Beta-ureidopropionase, EC 3.5.1.6
   N-Carbamoyl-beta-alanine + H2O + 2 H+ -> Beta-Alanine + CO2 + Ammonium  (default)
   Genes: I6I11_07335

17. Dihydrouracil dehydrogenase (NADP), EC 1.3.1.2
   5,6-dihydrouracil + Nicotinamide adenine dinucleotide phosphate <-> H+ + Nicotinamide adenine dinucleotide phosphate - reduced + Uracil  (default)

18. PNCDC, EC 4.1.1.30
   H+ + N-Pantothenoylcysteine -> CO2 + Pantetheine  (default)
   Genes: I6I11_00660

Genes: I6I11_12895, I6I11_01720, I6I11_01725, I6I11_07335, I6I11_01710, I6I11_02945, I6I11_06975, I6I11_01730, I6I11_05855, I6I11_06980, I6I11_05860, I6I11_00660, I6I11_02110, I6I11_02030, I6I11_04855